Pathway: pyruvate fermentation to lactate
Organism: Champsocephalus gunnari (Mackerel icefish)

Class: Fermentation

Sub-pathway: (S)-lactate from pyruvate
Step 1 of 1: L-lactate dehydrogenase A chain, gene ldha, UniProt O93541, EC 1.1.1.27
  (S)-lactate + NAD(+) <=> pyruvate + NADH + H(+) [RHEA:23444]
  Location: Cytoplasm
  Evidence for the pathway: by similarity
